Organism: Homo sapiens

Receptors in cell-cell communication lists:
1. GP1BA (Platelet glycoprotein Ib alpha chain): listed by Baccin 2019 (via LIANA), CellTalkDB, Cellinker (via LIANA), LRdb, NicheNet v2, OmniPath ligrecextra, Ramilowski 2015, connectomeDB2020, iTALK; secreted ligand; literature supported; PMID 11696542, 19286885
2. GP1BB (Platelet glycoprotein Ib beta chain): listed by Cellinker (via LIANA), LIANA consensus, NicheNet v2
3. GP5 (Platelet glycoprotein V): listed by Cellinker (via LIANA), LIANA consensus, NicheNet v2
4. GP9 (Platelet glycoprotein IX): listed by Cellinker (via LIANA), LIANA consensus, NicheNet v2
5. F9 (Coagulation factor IX): listed by NicheNet v2

Ligand: F11
Protein name: Coagulation factor XI